Relations of Homo sapiens REC114 in Comparative Toxicogenomics Database, through Pathway Commons

REC114 is affected by benzo[a]pyrene [PMID 27901495]; valproic acid [PMID 29154799].